Candidate Homo sapiens genes, from OCR of the figure and alias matching: NUDT1, FERMT2, RFTN1, FERMT3, VPS4B

Caption: Qualitative model of the SRM, showing the glucose induction pathway (green lines) and the glucose repression pathway (red lines). Colored ovals indicate which pathways regulate transcription of the mRNA for each protein (green, induction; red, repression; black, neither one). Each gene is color coded for the pathway in which its product serves. Three of the repression relationships marked with an asterisk (Mig1 on HXT3 and MIG2 and Rgt1 on MTH1) were revealed as a result of the experiments described here.
Paper: A quantitative model of glucose signaling in yeast reveals an incoherent feed forward loop leading to a specific, transient pulse of transcription. Sooraj Kuttykrishnan, et al. Proc Natl Acad Sci U S A. 2010 Sep 21;107(38):16743-16748. PMC2944743, F1
Pathway figure: Qualitative model of the SRM, showing the glucose induction pathway (green lines) and the glucose repression pathway (red lines)
